BRF2: innate immunity interactions
Curated in InnateDB. Organism: Homo sapiens.

BRF2 interacts with LSM2 (physical association; LSM2 dna). chromatin immunoprecipitation assays, epithelial cell, cervical cancer cell line, PMID 17938208